Reaction: 13,14-dihydro-15-oxo-PGF2alpha + a reduced two electron carrier = 13,14-dihydroprostaglandin F2alpha + Acceptor
Not balanced or not checked.

The same reaction in each source database:
- MetaCyc: 13,14-dihydro-prostaglandin F2alpha + an oxidized electron carrier <= 15-dehydro-13,14-dihydro-prostaglandin F2alpha + a reduced two electron carrier

Names: 13,14-dihydroprostaglandin F2 alpha synthetase

Source identifiers: MetaCyc RXN-23394
MetaNetX MNXR200019
